A pathway in Homo sapiens.

Steps of the pathway (the order is not curated; it follows the arrows of the diagram):
1. Moxisylyte => DAM
2. DAM => DAM-S
3. DAM => DAM-G
4. DAM -> MDAM
5. MDAM => MDAM-S
6. MDAM => MDAM-G

Small molecules: DAM, MDAM-G, Moxisylyte, DAM-G, DAM-S, MDAM, MDAM-S

Pathway name: Moxisylyte metabolic pathway
Organism: Homo sapiens. WikiPathways WP2537.
Classified as: xenobiotic metabolic pathway; cellular detoxification pathway

Metabolism pathway of moxicylyte as it is observed in man, dog, cat, and rat.

References:
- Marquer C et al. (1998) Moxisylyte: a review of its pharmacodynamic and pharmacokinetic properties, and its therapeutic use in impotence. Fundam Clin Pharmacol. PMID 9711459
- Vollmer KO et al. (1985) Metabolism of thymoxamine. III. Structure elucidation of the metabolites and interspecies comparison. Eur J Drug Metab Pharmacokinet. PMID 2931278